Compound: Ketanserin
KEGG compound C07464

Properties
Formula: C22H22FN3O3
Exact mass: 395.1645
Mol weight: 395.43

Comment
Same as: D02363

Cross-references
CAS: 74050-98-9
PubChem: 9667
PDB-CCD: UYX[PDBj]
NIKKAJI: J12.099E
